# Ptk2b (protein tyrosine kinase 2 beta)

Organism: Rattus norvegicus
Source: PhosphoSitePlus regulatory sites

Modified sites with a known effect (3):
- Y402 phosphorylation: CSIESDIyAEIPDET | function: molecular association, regulation; protein conformation; phosphorylation | process: neural plasticity; apoptosis, altered; cytoskeletal reorganization; cell adhesion, altered | protein binding: FAK (induced) | note: hippocampal long-term depression | PMID 15096502; 15322113; 20071509; 20826662
- Y579 phosphorylation: RYIEDEDyYKASVTR | domain PK_Tyr_Ser-Thr | function: enzymatic activity, induced | PMID 11337490
- Y580 phosphorylation: YIEDEDYyKASVTRL | domain PK_Tyr_Ser-Thr | function: enzymatic activity, induced | PMID 11337490

Protein type: EC 2.7.10.2; KINASE; Kinase, protein; Nuclear receptor co-regulator; Protein kinase, TK; Protein kinase, tyrosine (non-receptor)
UniProt: P70600
